a holo-[CloN1 prolyl-carrier protein] (cpd48671) in ModelSEED biochemistry

formula C14H26N3O8PR2S, charge 0; SMILES *[NH2+][C@@H](COP(=O)([O-])OCC(C)(C)[C@@H](O)C(=O)NCCC(=O)NCCS)C(*)=O

MetaCyc CloN1

Formed in:
- Descarbamoylnovobiocin + 1H-pyrrole-2-carbonyl-[CloN1 prolyl-carrier protein] <=> 5'''-demethylclorobiocin + a holo-[CloN1 prolyl-carrier protein] (rxn57913)
Consumed in:
- a holo-[CloN1 prolyl-carrier protein] + 1H-pyrrole-2-carbonyl-[CloN5 prolyl-carrier protein] <=> a holo-[CloN5 prolyl-carrier protein] (rxn57633)